Reaction: 6 malonyl-CoA (MNXM1106093) + 5 H(+) (MNXM1) = 6 CO2 (MNXM13) + 6 CoA (MNXM727276) + 6-(2,4-dihydroxy-6-methylphenyl)-4-hydroxypyran-2-one (MNXM8717) + H2O (WATER)
Mass and charge balanced.
Compounds:
- malonyl-CoA (MNXM1106093; chebi:57384), C24H33N7O19P3S, charge -5, SMILES CC(C)(COP(=O)([O-])OP(=O)([O-])OC[C@H]1O[C@@H](N2C=NC3=C2N=CN=C3N)[C@H](O)[C@@H]1OP(=O)([O-])[O-])[C@@H](O)C(=O)NCCC(=O)NCCSC(=O)CC(=O)[O-]
- H(+) (MNXM1; mnx:PROTON), H, charge 1, SMILES [H+]
- CO2 (MNXM13; chebi:16526), CO2, charge 0, SMILES O=C=O
- CoA (MNXM727276; chebi:57287), C21H32N7O16P3S, charge -4, SMILES CC(C)(COP(=O)([O-])OP(=O)([O-])OC[C@H]1O[C@@H](N2C=NC3=C2N=CN=C3N)[C@H](O)[C@@H]1OP(=O)([O-])[O-])[C@@H](O)C(=O)NCCC(=O)NCCS
- 6-(2,4-dihydroxy-6-methylphenyl)-4-hydroxypyran-2-one (MNXM8717; metacycM:CPD-11553), C12H9O5, charge -1, SMILES CC1=CC(O)=CC(O)=C1C1=CC([O-])=CC(=O)O1
- H2O (WATER; mnx:WATER), H2O, charge 0, SMILES [H]O[H]

The same reaction in each source database:
- MetaCyc: 6 malonyl-CoA + 5 H+ => 6-(2,4-dihydroxy-6-methylphenyl)-4-hydroxypyran-2-one + 6 coenzyme A + 6 CO2 + H2O
- ModelSEED: 6 H+ + 6 Malonyl-CoA = H2O + 6 CoA + 6 CO2 + hexaketide pyrone

Names: RXN-10725.c
EC numbers: 2.3.1; 2.3.1.-
Source identifiers: MetaCyc RXN-10725, ModelSEED rxn21081
MetaNetX MNXR116489
